MNXR94864: Hydroxylation of 3-Decaprenyl-4-hydroxybenzoate (NADH)

Reaction: NADH + H(+) + 4-hydroxy-3-(all-trans-decaprenyl)benzoate + O2 = 3,4-dihydroxy-5-(all-trans-decaprenyl)benzoate + NAD(+) + H2O
Mass and charge balanced.
Compounds:
- NADH (MNXM10; chebi:57945), C21H27N7O14P2, charge -2, SMILES NC(=O)C1=CN([C@@H]2O[C@H](COP(=O)([O-])OP(=O)([O-])OC[C@H]3O[C@@H](N4C=NC5=C4N=CN=C5N)[C@H](O)[C@@H]3O)[C@@H](O)[C@H]2O)C=CC1
- H(+) (MNXM1; mnx:PROTON), H, charge 1, SMILES [H+]
- 4-hydroxy-3-(all-trans-decaprenyl)benzoate (MNXM733937; chebi:84503), C57H85O3, charge -1, SMILES CC(C)=CCC/C(C)=C/CC/C(C)=C/CC/C(C)=C/CC/C(C)=C/CC/C(C)=C/CC/C(C)=C/CC/C(C)=C/CC/C(C)=C/CC/C(C)=C/CC1=CC(C(=O)[O-])=CC=C1O
- O2 (MNXM735438; chebi:15379), O2, charge 0, SMILES O=O
- 3,4-dihydroxy-5-(all-trans-decaprenyl)benzoate (MNXM737269; chebi:62793), C57H85O4, charge -1, SMILES CC(C)=CCC/C(C)=C/CC/C(C)=C/CC/C(C)=C/CC/C(C)=C/CC/C(C)=C/CC/C(C)=C/CC/C(C)=C/CC/C(C)=C/CC/C(C)=C/CC1=CC(C(=O)[O-])=CC(O)=C1O
- NAD(+) (MNXM8; chebi:57540), C21H26N7O14P2, charge -1, SMILES NC(=O)C1=CC=C[N+]([C@@H]2O[C@H](COP(=O)([O-])OP(=O)([O-])OC[C@H]3O[C@@H](N4C=NC5=C4N=CN=C5N)[C@H](O)[C@@H]3O)[C@@H](O)[C@H]2O)=C1
- H2O (WATER; mnx:WATER), H2O, charge 0, SMILES [H]O[H]

The same reaction in each source database:
- BiGG 3DPHBH1 (Hydroxylation of 3-Decaprenyl-4-hydroxybenzoate (NADH)): H2O H2O + Nicotinamide adenine dinucleotide + 3-Decaprenyl-4,5-dihdydroxybenzoate = H+ + Nicotinamide adenine dinucleotide - reduced + O2 O2 + 3-Decaprenyl-4-hydroxybenzoate
